DMKH2-11 (cpd23252) in ModelSEED biochemistry

formula C65H96O2, charge 0, mass 908.0; SMILES CC(C)=CCC/C(C)=C/CC/C(C)=C/CC/C(C)=C/CC/C(C)=C/CC/C(C)=C/CC/C(C)=C/CC/C(C)=C/CC/C(C)=C/CC/C(C)=C/CC/C(C)=C/Cc1cc(O)c2ccccc2c1O; InChIKey WVRZWRAIHITKPI-SOKMHQJSSA-N

Synonyms: 2-[(2E,6E,10E,14E,18E,22E,26E,30E,34E,38E)-3,7,11,15,19,23,27,31,35,39,43-undecamethyltetratetraconta-2,6,10,14,18,22,26,30,34,38,42-undecaen-1-yl]naphthalene-1,4-diol; 2-demethylmenaquinol-11; demethylmenaquinol-11

MetaCyc CPD-12120; ChEBI 84548

Formed in:
- H+ + 1-4-Dihydroxy-2-naphthoate + all-trans-undecaprenyl diphosphate => CO2 + PPi + DMKH2-11 (rxn21347, EC 2.5.1.74)
- NADPH + H+ + DMK-11 <=> NADP + DMKH2-11 (rxn36804, EC 1.6.5.2)
- NADH + H+ + DMK-11 <=> NAD + DMKH2-11 (rxn36805, EC 1.6.5.2)
Consumed in:
- Acceptor + DMKH2-11 <=> DMK-11 + Donor-H2 (rxn21454)
- S-Adenosyl-L-methionine + DMKH2-11 <=> S-Adenosyl-homocysteine + H+ + MKH2-11 (rxn25519, EC 2.1.1.163)